Type: chemical
Organism: Homo sapiens

Targets:
[this chemical] up-regulates the activity of ESR2 by chemical activation. PMID 9048584

Regulator: genistein
Identifier: CHEBI:28088